MNXR202284: reaction in the MetaNetX namespace

Reaction: FMNH2 (MNXM1107623) + N-acetyl-S-benzyl-L-cysteine (MNXM1127837) + O2 (MNXM735438) = FMN (MNXM1364148) + (R)-N-acetyl-S-benzyl-L-cysteine sulfoxide (MNXM1378758) + H(+) (MNXM1) + H2O (WATER)
Mass and charge balanced.
Compounds:
- FMNH2 (MNXM1107623; chebi:57618), C17H21N4O9P, charge -2, SMILES CC1=C(C)C=C2C(=C1)NC1=C(NC(=O)NC1=O)N2C[C@H](O)[C@H](O)[C@H](O)COP(=O)([O-])[O-]
- N-acetyl-S-benzyl-L-cysteine (MNXM1127837; chebi:194342), C12H14NO3S, charge -1, SMILES CC(=O)N[C@@H](CSCC1=CC=CC=C1)C(=O)[O-]
- O2 (MNXM735438; chebi:15379), O2, charge 0, SMILES O=O
- FMN (MNXM1364148; chebi:58210), C17H18N4O9P, charge -3, SMILES CC1=C(C)C=C2C(=C1)N=C1C(=O)[N-]C(=O)N=C1N2C[C@H](O)[C@H](O)[C@H](O)COP(=O)([O-])[O-]
- (R)-N-acetyl-S-benzyl-L-cysteine sulfoxide (MNXM1378758; chebi:194343), C12H14NO4S, charge -1, SMILES CC(=O)N[C@@H](C[S@+]([O-])CC1=CC=CC=C1)C(=O)[O-]
- H(+) (MNXM1; mnx:PROTON), H, charge 1, SMILES [H+]
- H2O (WATER; mnx:WATER), H2O, charge 0, SMILES [H]O[H]
EC numbers: 1.14.14

The same reaction in each source database:
- MetaCyc RXN-23601: N-acetyl-S-benzyl-L-cysteine + dioxygen + FMNH2 => (R)-N-acetyl-S-benzyl-L-cysteine sulfoxide + H2O + FMN + H+
- Rhea 75519: N-acetyl-S-benzyl-L-cysteine + FMNH2 + O2 = (R)-N-acetyl-S-benzyl-L-cysteine sulfoxide + FMN + H2O + H(+)
